# RBP3
Organism: Homo sapiens
Identifier: P10745
Protein name: Retinol-binding protein 3

Regulation collected from pathway and interaction resources:
Signalling regulators without a cited paper, each activates RBP3: HMOX1 [Wang]
Signalling regulators without a cited paper, each inhibits RBP3: MIR17HG, RB1 [KEGG]
CRX (Cone-rod homeobox protein) activates (majority of sources) or inhibits RBP3 [ExTRI, SIGNOR, TRRUST, DoRothEA confidence D; PMID 10354480, 11934446, 12409453, 15277472, 17760566]
OTX2 (Homeobox protein OTX2) induces transcription of RBP3 [DoRothEA-A, HTRI, HTRIdb, SIGNOR, TRRUST, DoRothEA confidence A; PMID 10354480, 10372988, 18628516]
KLF15 (Krueppel-like factor 15) represses transcription of RBP3 [NTNU.Curated, SIGNOR, TRRUST, DoRothEA confidence D; PMID 15277472, 15963234]
NRL (Neural retina-specific leucine zipper protein) represses transcription of RBP3 [ExTRI, SIGNOR, TRRUST, DoRothEA confidence D; PMID 15277472, 20517486]
ZNF239 (Zinc finger protein 239) represses transcription of RBP3 [ExTRI, GOA, SIGNOR, TRRUST, DoRothEA confidence D; PMID 11278819, 12409453]
Binding partners, no direction known: BIRC5 [KEGG]; BNIP3 [KEGG]; CDC25A [KEGG]; CDC6 [KEGG]; FOXM1 [KEGG]; MPP2 [KEGG]; MYBL2 [KEGG]; XIAP [KEGG]

Intercellular roles and location: ecm, extracellular, ligand, receptor, secreted